Benztropine
Mus musculus, Comparative Toxicogenomics Database, MeSH D001590

Effects on cell and tissue processes:
- Benztropine inhibits the reaction [Nicotine results in increased positive regulation of locomotion involved in locomotory behavior] (PMID 31945395)
- Benztropine promotes the reaction [Nicotine results in increased swimming behavior] (PMID 31945395)
